Text mining of the figure suggests these Homo sapiens genes: PARP10, TNKS2, PARP3, PARP1, PARP12, PARP9, TNKS, PARP4, PARP14, TIPARP, PARP15, PARP8, PARP11, PARP16, PARP2, PARP6

Caption: The nitric oxide-oxidative and nitrosative stress–Poly(ADP-ribose) polymerase (PARP) pathway in traumatic brain injury.
Paper: Drug targets for traumatic brain injury from poly(ADP-ribose)polymerase pathway modulation. Valerie C Besson. Br J Pharmacol. 2009 Jul;157(5):695-704. PMC2721255, Figure 2
Pathway figure: Nitric oxide-oxidative and nitrosative stress–Poly(ADP-ribose) polymerase (PARP) pathway in traumatic brain injury
